Pathway figure: Network pharmacology analysis of molecular targets and related mechanisms of Guizhi decoction in treating of menopausal syndrome
Paper: Network pharmacology analysis of molecular targets and related mechanisms of Guizhi decoction in treating of menopausal syndrome. Qian Zhang, et al. Medicine (Baltimore). 2022 Jul 22;101(29):e29453. PMC9302318, F6
Candidate Homo sapiens genes, from OCR of the figure and alias matching: TNF, EGF, FAS, CD14, GRB2, TRADD, TRAF2, DAXX, TAB2, ECSIT, RAN, HP, FLNA, MPI, NLK, ELK1, JUND, MAX, SRF
Candidate Mus musculus genes, from OCR of the figure and alias matching: Tnf, Egf, Fas, Cd14, Grb2, Tradd, ras, Traf2, pl, Daxx, Tab2, Ecsit, tp, Ran, Hp, Flna, Mpi, Nlk, dp, Jund, Max, Srf

Caption: MAPK signaling pathway. Core targets are marked in red.
